MNXR109502: R05350

Reaction: 9H-fluoren-9-one + H(+) + NADPH = 9H-fluoren-9-ol + NADP(+)
Mass and charge balanced.
Compounds:
- 9H-fluoren-9-one (MNXM1717; chebi:17922), C13H8O, charge 0, SMILES O=C1C2=CC=CC=C2C2=C1C=CC=C2
- H(+) (MNXM1; mnx:PROTON), H, charge 1, SMILES [H+]
- NADPH (MNXM738702; chebi:57783), C21H26N7O17P3, charge -4, SMILES NC(=O)C1=CN([C@@H]2O[C@H](COP(=O)([O-])OP(=O)([O-])OC[C@H]3O[C@@H](N4C=NC5=C4N=CN=C5N)[C@H](OP(=O)([O-])[O-])[C@@H]3O)[C@@H](O)[C@H]2O)C=CC1
- 9H-fluoren-9-ol (MNXM1904; chebi:16904), C13H10O, charge 0, SMILES OC1C2=CC=CC=C2C2=C1C=CC=C2
- NADP(+) (MNXM5; chebi:58349), C21H25N7O17P3, charge -3, SMILES NC(=O)C1=CC=C[N+]([C@@H]2O[C@H](COP(=O)([O-])OP(=O)([O-])OC[C@H]3O[C@@H](N4C=NC5=C4N=CN=C5N)[C@H](OP(=O)([O-])[O-])[C@@H]3O)[C@@H](O)[C@H]2O)=C1
EC numbers: 1.1.1.256 (fluoren-9-ol dehydrogenase)

The same reaction in each source database:
- KEGG R05350: Fluoren-9-ol + NADP+ <=> Fluoren-9-one + NADPH + H+
- Rhea 12212: 9H-fluoren-9-ol + NADP(+) = 9H-fluoren-9-one + NADPH + H(+)
- ModelSEED rxn03652 (R05350): NADP + 9-Fluorenol = NADPH + H+ + 9-Fluorenone
